PIH1D1 (Homo sapiens): relations recorded in Comparative Toxicogenomics Database
Pathway Commons computed the links between genes from records about chemicals. Many just mean that two genes share a chemical or a treatment in the cited papers.

PIH1D1 has its state changed by AQP7 [PMID 11972053, 32406909]; AQP9 [PMID 11972053, 19341753, 32406909]; AS3MT [PMID 28537708, 32406909]; CTSL [PMID 23968587, 32406909]; GSTO1 [PMID 16930657, 32406909]; PNP [PMID 12928150, 19248796, 32406909]; SLCO1B1 [PMID 16479312, 32406909].
PIH1D1 is affected by (+)-catechin [PMID 24763279]; CGP 52608 [PMID 28238834]; Lactic Acid [PMID 30851411]; Selenium [PMID 19244175]; Vitamin E [PMID 19244175]; arsenite(3-) [PMID 32406909]; bisphenol A [PMID 25181051, 29275510, 33376534]; caffeine [PMID 35688186]; carbamazepine [PMID 25979313]; carcinogenic agent [PMID 22269147]; cobalt dichloride [PMID 19376846]; copper(II) sulfate [PMID 19549813, 19789285]; coumestrol [PMID 19167446]; cyclosporin A [PMID 25562108]; doxorubicin [PMID 29803840]; ivermectin [PMID 32959892]; sodium arsenite [PMID 28589171]; temozolomide [PMID 31758290]; valproic acid [PMID 25979313, 29154799].
PIH1D1 is in a complex with G3BP1; RORA.